A KEGG ortholog group

[Reactions catalysed]
Triacylglycerol + H2O <=> 1,2-Diacyl-sn-glycerol + Fatty acid (R02250)
1,2-Diacyl-sn-glycerol + H2O <=> 1-Acylglycerol + Fatty acid (R02687)

[Pathways]
Glycerolipid metabolism (map00561)
Metabolic pathways (map01100)
Biosynthesis of secondary metabolites (map01110)
Pancreatic secretion (map04972)
Fat digestion and absorption (map04975)

[Modules]
Acylglycerol degradation (M00098)

[Functional classification]
Enzymes > 3. Hydrolases > 3.1  Acting on ester bonds > 3.1.1  Carboxylic-ester hydrolases > 3.1.1.3  triacylglycerol lipase

Name of this ortholog: pancreatic lipase-related protein 2
KEGG ortholog K14075
Symbol: PNLIPRP2, PLRP2
EC: 3.1.1.3

[Genes in model organisms]
Homo sapiens (human): PNLIPRP2
Mus musculus (house mouse): Pnliprp2
Rattus norvegicus (rat): Pnliprp2

[Cross-references]
GO: 0004806

[References]
Grusby MJ et al. Cloning of an interleukin-4 inducible gene from cytotoxic T lymphocytes and its identification as a lipase. Cell 60:451-9 (1990) PMID:2302735
Lowe ME. The triglyceride lipases of the pancreas. J Lipid Res 43:2007-16 (2002) doi:10.1194/jlr.R200012-JLR200
Whitcomb DC and Lowe ME. Human pancreatic digestive enzymes. Dig Dis Sci 52:1-17 (2007) doi:10.1007/s10620-006-9589-z
